MNXR147405: beta-L-arabinoside arabinohydrolase

Reaction: beta-L-Arabinoside + H2O = L-arabinose + Alcohol
Not balanced or not checked.
Compounds:
- beta-L-Arabinoside (MNXM10812; keggC:C02761), C5H9O5*, charge 0, SMILES [*]O[C@H]1OC[C@H](O)[C@H](O)[C@H]1O
- H2O (WATER; mnx:WATER), H2O, charge 0, SMILES [H]O[H]
- L-arabinose (MNXM1369602; chebi:17535), C5H10O5, charge 0, SMILES OC1OC[C@H](O)[C@H](O)[C@H]1O
- Alcohol (MNXM730842; keggC:C00069), H4O*, charge 0, SMILES [H]O[*]([H])([H])[H]
EC numbers: 3.2.1.88 (non-reducing end beta-L-arabinopyranosidase)

The same reaction in each source database:
- KEGG R01760 (beta-L-arabinoside arabinohydrolase): beta-L-Arabinoside + H2O <=> Alcohol + L-Arabinose
